Olfr24 (MGI:MGI:109311)
GO-CAM causal activity model. Organism: Mus musculus.

Annotated activities:
- Or1m1 acts causally upstream of or within G protein-coupled receptor signaling pathway [sequence alignment: PMID 14611657]
- Or1m1 acts causally upstream of or within sensory perception of smell [sequence alignment: PMID 14611657]
- Or1m1 has olfactory receptor activity [sequence alignment: PMID 14611657]
Other statements:
- Or1m1 (located in membrane) [sequence alignment: PMID 14611657]